Pathway figure: Curcumin analog GL63 inhibits the malignant behaviors of hepatocellular carcinoma by inactivating the JAK2/STAT3 signaling pathway via the circular RNA zinc finger protein 83/microRNA‐324‐5p/cyclin‐dependent kinase 16 axis
Paper: A curcumin analog GL63 inhibits the malignant behaviors of hepatocellular carcinoma by inactivating the JAK2/STAT3 signaling pathway via the circular RNA zinc finger protein 83/microRNA‐324‐5p/cyclin‐dependent kinase 16 axis. Ji‐an Zhao, et al. J Gastroenterol Hepatol. 2021 Oct;36(10):2967-2977. PMC8518784, F9
Automatic matches of the figure's words to Homo sapiens gene names (unchecked): ZNF83, CDK16, STAT3, JAK2

Caption: The figures of mechanism model in this study.
